Kinetic measurements of one enzymatic reaction
Nocardioides sp.: barbiturase (EC 3.5.2.1), Noca_1505 (A1SGT4). Source: High- Resolution X-Ray Structures of Two Functionally Distinct Members of the Cyclic Amide Hydrolase Family of Toblerone Fold Enzymes (PMID 28235873).
  - forward direction
  values for wildtype N-terminal His6-tag and thrombin cleavage site, 28.0 °C: kcat/Km(Barbiturate) 3.6e+07 M^-1 s^-1, kcat/Km(Barbiturate) 8.9e+07 M^-1 s^-1
Nocardioides sp.: barbiturase (EC 3.5.2.1), Noca_4270 (A1SPN2). Source: High- Resolution X-Ray Structures of Two Functionally Distinct Members of the Cyclic Amide Hydrolase Family of Toblerone Fold Enzymes (PMID 28235873).
  - forward direction
  values for wildtype N-terminal His6-tag and thrombin cleavage site, 28.0 °C: kcat/Km(Barbiturate) 3.6e+07 M^-1 s^-1, kcat/Km(Barbiturate) 8.9e+07 M^-1 s^-1
Rhodococcus erythropolis: barbiturase (EC 3.5.2.1), bar (Q8RSQ2). Source: High- Resolution X-Ray Structures of Two Functionally Distinct Members of the Cyclic Amide Hydrolase Family of Toblerone Fold Enzymes (PMID 28235873).
  - forward direction; recombinant; 28 °C; Km(Barbiturate) 2.5e-07 M, kcat/Km(Barbiturate) 4.6e+08 M^-1 s^-1

Reaction: H2O + Barbiturate <-> 3-Oxo-3-ureidopropanoate (SABIO-RK)